Kinetic measurements of one enzymatic reaction
Mycobacterium tuberculosis: pantoate---beta-alanine ligase (EC 6.3.2.1), panC (P9WIL5). Source: Steady-State and Pre-Steady-State Kinetic Analysis of Mycobacterium tuberculosis Pantothenate Synthetase (PMID 11669627).
  forward direction; rate law Ping Pong Bi Bi; recombinant; pH 7.8, 25 °C; kcat/Km(Methylamine) 0.19 M^-1 s^-1, concentration(ATP) 0.01 M, kcat 0.015 ± 0.0005 s^-1, concentration((R)-Pantoate) 0.005 M, Km(Methylamine) 0.079 ± 0.019 M

Reaction: ATP + Methylamine + (R)-Pantoate <-> Diphosphate + AMP + Pantoylmethylamine (SABIO-RK)